Organism: Homo sapiens

Steps (the source gives no order):

Step 1: Defective OGG1 mutants do not excise 8-oxoguanine
OGG1 missense mutants OGG1 R46Q (Audebert, Chevillard et al. 2000; Audebert, Radicella et al. 2000), reported in clear cell renal carcinoma, and OGG1 R154H (Audebert, Radicella et al. 2000), reported in gastric cancer cell line MKN4 (Bruner et al. 2000), show a diminished 8-oxoguanine (8oxoG)-directed DNA glycosylase activity, with the function of OGG1 R154H being more severely impaired. The first functional study of OGG1 R154H reported catalytic activity similar to the wild type OGG1, but promiscuous substrate binding, which could result in a mutator phenotype (Bruner et al. 2000).
OGG1 R131Q mutant, reported in lung cancer, shows the loss of 8oxoG-directed glycolytic activity (Chevillard et al. 1998), which, based on structural studies, is predicted to be the consequence of misfolding of the active site (Bruner et al. 2000, Anderson and Dagget 2009). Distortion of the active site was also found to be the cause of impaired function of OGG1 R46Q and OGG1 R154H.
OGG1 missense mutant, OGG1 R229Q, reported in the acute myeloid leukemia-derived cell line KG-1, shows a loss of 8oxoG-directed DNA glycosylase activity (Hyun et al. 2000, Hyun et al. 2002), which is due to thermolability of the OGG1 R229Q mutant (Hill and Evans 2007).
OGG1 frameshift mutant, OGG1 P266fs139*, reported in Alzheimer's disease, exhibits loss of glycosylase activity and is unable to excise 8oxoG from damaged DNA (Mao et al. 2007).
It is uncertain whether substrate binding is affected in OGG1 R46Q, OGG1 R229Q and OGG1 P266fs139*. Excision of FapyG from dsDNA by OGG1 R46Q, OGG1 R131Q, OGG1 R229Q and OGG1 P266fs139* has not been tested.
OGG1 R46L and OGG1 R131G have not been functionally studied but have been reported in cancer and predicted to be pathogenic. They are annotated as candidate disease variants based on their similarity with OGG1 R46Q and OGG1 R131Q, respectively.
OGG1 S326C is a frequent genetic polymorphism in people of European and Asian descent. OGG1 S326C variant is susceptible to oxidation, leading to diminished catalytic activity and accumulation of 8oxoG (Yamane et al. 2004, Moritz et al. 2014) under conditions of oxidative stress (Kershaw and Hodges 2012). This may be due to decreased specificity of OGG1 S326C for 8oxoG (Dherin et al. 1999).
Lysine 249 (K249) of OGG1 is directly involved in the nucleophilic attack of the N-glycosidic bond while aspartate 268 (D268) of OGG1 primes K249 for the nucleophilic attack. Both K249 and D268 are critical for the excision of 8oxoG lesions from damaged DNA. By directed mutagenesis, OGG1 K249Q (Nash et al. 1997), OGG1 D268A (Bjoras et al. 2002) and OGG1 D268N (Bjoras et al. 2002, Norman et al. 2003, Sebera et al. 2017) mutants were shown to be non-functional in 8oxoG cleavage. Naturally occurring variant alleles of OGG1 that produce OGG1 K249Q, OGG1 D268A and OGG1 D268N have been reported in human populations (ClinGene Allele Registry - Pawliczek et al. 2018) but have so far not been associated with a specific disease.
Failed reaction: it does not take place, and no products form. Normal inputs: OGG1 mutants:(8oxoG:Cyt)-dsDNA
Takes place in: nucleoplasm
Where:
  OGG1 mutants:(8oxoG:Cyt)-dsDNA = complex of (8oxoG:Cyt)-dsDNA, OGG1 mutants (8oxoG hydrolysis)
  OGG1 mutants (8oxoG hydrolysis) = any of OGG1 R46Q, OGG1 R229Q, OGG1 P266fs*139, OGG1 R154H, OGG1 R131Q, SOH-C326-OGG1 S326C, OGG1 D268A, OGG1 D268N, OGG1 K249Q, OGG1 R46L, OGG1 R131G
  OGG1 P266fs*139: with Replacement of residues 266 to 345 by PWMSICGTLPNVTTAGTLPRPRRRDRAPRPTRNWETFSGACGDLMLAGPKRCCSVPTCANPAMLRSHQQSAERVPKGRKARWGTLDKEIPQAPSPPFPTSLSPSPPSLMLGRGLPVTTSKARHPQIKQSVCTTRWGGGY
  SOH-C326-OGG1 S326C: with L-cysteine sulfenic acid at 326
PMID: 17426120, 22451681, 11002420, 11902834, 19537786, 24632493, 28334993, 17651912, 10908322, 10497264, 10706276, 12578369, 30311374, 9662341, 11827746, 9331411, 10987279

Step 2: Defective OGG1 mutants do not excise FapyG
OGG1 R46Q mutant, reported in renal carcinoma, and OGG1 R154H mutant, reported in stomach cancer cell line MKN4 (Bruner et al. 2000), show decreased excision of FapyG from dsDNA (Audebert, Radicella et al. 2000), with the function of OGG1 R154H being more severely impaired. It is uncertain whether binding to FapyG in dsDNA substrate is affected in OGG1 R46Q and OGG1 R154H.
OGG1 R46L has not been functionally studied but has been reported in cancer and predicted to be pathogenic. It is annotated as a candidate disease variant based on its similarity with OGG1 R46L.
OGG1 S326C is a frequent genetic polymorphism in people of European and Asian descent. OGG1 S326C variant is susceptible to oxidative modifications, leading to diminished catalytic activity (Yamane et al. 2004, Moritz et al. 2014) under conditions of oxidative stress (Kershaw and Hodges 2012). This may be due to decreased specificity of OGG1 S326C for FapyG (Dherin et al. 1999).
Failed reaction: it does not take place, and no products form. Normal inputs: OGG1 mutants:FapyG-dsDNA
Takes place in: nucleoplasm
Where:
  OGG1 mutants:FapyG-dsDNA = complex of FapyG-dsDNA, OGG1 mutants (FapyG hydrolysis)
  OGG1 mutants (FapyG hydrolysis) = any of OGG1 R46Q, OGG1 R154H, SOH-C326-OGG1 S326C, OGG1 R46L
PMID: 10908322, 10497264, 22451681, 10706276, 15073047, 24632493

Step 3: OGG1 S326C is oxidized
OGG1 S326C is a frequent genetic polymorphism, present in more than 20% of people of European and Asian descent (Janssen et al. 2001, Moritz et al. 2014). On its own, substitution of serine with cysteine at position 326 does not affect the catalytic activity of OGG1 (Dherin et al. 1999, Janssen et al. 2001, Moritz et al. 2014). However, under oxidative stress, OGG1 S326C variant is more susceptible to oxidation or nitrosation than the wild type enzyme (Moritz et al. 2014), which diminishes catalytic activity and leads to accumulation of genomic 8-oxoguanine (8oxoG) (Yamane et al. 2004, Moritz et al. 2014) under conditions of oxidative stress (Kershaw and Hodges 2012). This may be due to decreased specificity of OGG1 S326C for 8oxoG and FapyG (Dherin et al. 1999).
The frequency of OGG1 S326C allele is increased in NSCLC patients and the level of 8-oxodG is higher in lung tissue and leukocytes of these patients (Janik et al. 2011). OGG1 S326C variant is associated with an increased breast cancer risk (Ali et al. 2015).
Inputs: OGG1 S326C + ROS
Outputs: SOH-C326-OGG1 S326C
Takes place in: nucleoplasm
Where:
  ROS = reactive oxygen species
PMID: 26089588, 21376741, 24632493

Participating genes (1): OGG1

These steps make up the pathway: Defective OGG1 Substrate Processing
Reactome R-HSA-9656256

Part of: Defective Base Excision Repair Associated with OGG1

The majority of OGG1 mutants have been tested for their ability to excise 8-oxoguanine (8oxoG) from damaged DNA, while a small number of mutants have been tested for the ability to remove FapyG from DNA.
The following OGG1 mutants show at least a partial loss of their ability to remove 8oxoG:
OGG1 R46Q (Audebert, Chevillard et al. 2000; Audebert, Radicella et al. 2000);
OGG1 R154H (Audebert, Radicella et al. 2000, Bruner et al. 2000);
OGG1 R131Q (Chevillard et al. 1998, Bruner et al. 2000, Anderson and Dagget 2009);
OGG1 R229Q (Hyun et al. 2000, Hyun et al. 2002, Hill and Evans 2007);
OGG1 P266fs139* (Mao et al. 2007).
OGG1 R46L and OGG1 R131G have not been functionally studied but have been reported in cancer and predicted to be pathogenic. They are annotated as candidate disease variants based on their similarity with OGG1 R46Q and OGG1 R131Q, respectively.
OGG1 S326C, a frequent variant in European and Asian populations, is susceptible to oxidation, which diminishes catalytic activity under conditions of oxidative stress (Dherin et al. 1999, Yamane et al. 2004, Kershaw and Hodges 2012, Moritz et al. 2014).
The following OGG1 mutants show at least a partial loss of their ability to remove FapyG:
OGG1 R46Q (Audebert, Radicella et al. 2000);
OGG1 R154H (Audebert, Radicella et al. 2000).
OGG1 R46L has not been functionally studied but has been reported in cancer and predicted to be pathogenic. It is annotated as a candidate disease variant for FapyG excision, based on its similarity with OGG1 R46Q.
PMID: 17426120, 17651912, 10908322, 22451681, 10497264, 11002420, 10706276, 19537786, 9662341, 24632493, 11827746, 10987279